hypothetical protein (PA3967)

Organism: Pseudomonas aeruginosa PAO1
Location: Unknown
General function: oxygen transport
Specific function: iron ion binding, oxygen binding, heme binding

Gene Ontology
Function: iron ion binding; oxygen binding; heme binding
Process: oxygen transport